# RALA
Type: protein
Organism: Homo sapiens
Identifier: P11233
Protein name: Ras-related protein Ral-A

Curated causal relations that act on it:
AURKA (Aurora kinase A) up-regulates the activity of RALA by phosphorylation at Ser194 (NGKKKRKsLAKRIRE).
  Evidence (PMID 21822277; Homo sapiens): Specifically, the mitotic kinase Aurora A phosphorylates Ser 194 of RALA, relocalizing it to the mitochondria, where it concentrates RALBP1 and DRP1. These data suggest that Aurora A promotes mitochondrial fission at mitosis through RalA and RalBP1.

PPP2CB (Serine/threonine-protein phosphatase 2A catalytic subunit beta isoform) down-regulates RALA by dephosphorylation at Ser194 (NGKKKRKsLAKRIRE), Ser183 (RARKMEDsKEKNGKK).
  Evidence (PMID 17540176; Homo sapiens): Pp2a abeta-containing complexes dephosphorylate rala at ser183 and ser194, inactivating rala and abolishing its transforming function

RalGAP1 (complex: RALGAPA1, RALGAPB) down-regulates the activity of RALA as a guanine nucleotide exchange factor.
  Evidence (PMID 21148297; Mus musculus, 3T3-L1 cell): Here we report the identification and characterization of a Ral GAP complex (RGC) that mediates the activation of RalA downstream of the PI 3-kinase/Akt pathway. The complex is composed of an RGC1 regulatory subunit and an RGC2 catalytic subunit (previously identified as AS250) that directly stimulates the guanosine triphosphate hydrolysis of RalA.

RalGAP2 (complex: RALGAPA2, RALGAPB) down-regulates the activity of RALA as a guanine nucleotide exchange factor.
  Evidence (PMID 21148297; Mus musculus, 3T3-L1 cell): Here we report the identification and characterization of a Ral GAP complex (RGC) that mediates the activation of RalA downstream of the PI 3-kinase/Akt pathway. The complex is composed of an RGC1 regulatory subunit and an RGC2 catalytic subunit (previously identified as AS250) that directly stimulates the guanosine triphosphate hydrolysis of RalA. RGC2 negatively regulates RalA activity in adipocytes. When immunoprecipitated from cell lysates of 3T3-L1 adipocytes by an anti-RGC2 antibody, RGC proteins efficiently enhanced GTP hydrolysis of recombinant RalA in vitro, compared with RalA alone or RalA incubated with various control immunoprecipitates (Figure 2C).